Organism: Homo sapiens
Source: TCDB, family

Members (2):
TMEM134, TMEM230

Category: Parkinson's disease TMEM230 (TMEM230)